Operon: atpI to atpC operon
Species: Bacillus subtilis 168
Database: SubtiWiki

Genes in order:
1. atpI (BSU_36880): ATP synthase (subunit i))
2. atpB (BSU_36870): ATP synthase (subunit a))
3. atpE (BSU_36860): ATP synthase (subunit c)
4. atpF (BSU_36850): ATP synthase (subunit b))
5. atpH (BSU_36840): ATP synthase (subunit delta)
6. atpA (BSU_36830): ATP synthase (subunit alpha)
7. atpG (BSU_36820): ATP synthase (subunit gamma)
8. atpD (BSU_36810): ATP synthase (subunit beta))
9. atpC (BSU_36800): ATP synthase (subunit epsilon)

Negative regulation: stringent response
